phospholipase B1, membrane-associated
KEGG ortholog K14621
Symbol: PLB1, PLB
EC: 3.1.1.4, 3.1.1.5

## Reactions catalysed
  Phosphatidylcholine + H2O <=> 1-Acyl-sn-glycero-3-phosphocholine + Fatty acid (R01315)
  Phosphatidylcholine + H2O <=> 1-Acyl-sn-glycero-3-phosphocholine + Arachidonate (R01317)
  Phosphatidylethanolamine + H2O <=> 1-Acyl-sn-glycero-3-phosphoethanolamine + Fatty acid (R02053)
  1-Acyl-sn-glycero-3-phosphocholine + H2O <=> sn-Glycero-3-phosphocholine + Fatty acid (R02746)
  2-Acyl-sn-glycero-3-phosphocholine + H2O <=> sn-Glycero-3-phosphocholine + Fatty acid (R02747)
  1-Acyl-sn-glycero-3-phosphoethanolamine + H2O <=> Fatty acid + sn-Glycero-3-phosphoethanolamine (R03416)
  2-Acyl-sn-glycero-3-phosphoethanolamine + H2O <=> Fatty acid + sn-Glycero-3-phosphoethanolamine (R03417)
  Phosphatidylcholine + H2O <=> 1-Acyl-sn-glycero-3-phosphocholine + Linoleate (R07064)
  O-1-Alk-1-enyl-2-acyl-sn-glycero-3-phosphoethanolamine + H2O <=> 1-(1-Alkenyl)-sn-glycero-3-phosphoethanolamine + Carboxylate (R07379)
  1-Radyl-2-acyl-sn-glycero-3-phosphocholine + H2O <=> 1-Organyl-2-lyso-sn-glycero-3-phosphocholine + Carboxylate (R07387)
  Phosphatidylcholine + H2O <=> 1-Acyl-sn-glycero-3-phosphocholine + (9Z,12Z,15Z)-Octadecatrienoic acid (R07859)

## Pathways
  Glycerophospholipid metabolism (map00564)
  Ether lipid metabolism (map00565)
  Arachidonic acid metabolism (map00590)
  Linoleic acid metabolism (map00591)
  alpha-Linolenic acid metabolism (map00592)
  Metabolic pathways (map01100)
  Biosynthesis of secondary metabolites (map01110)
  Vitamin digestion and absorption (map04977)

## Functional classification
  KEGG Orthology (KO) > Brite Hierarchies > Protein families: genetic information processing > Membrane trafficking
  Enzymes > 3. Hydrolases > 3.1  Acting on ester bonds > 3.1.1  Carboxylic-ester hydrolases > 3.1.1.4  phospholipase A2
  Enzymes > 3. Hydrolases > 3.1  Acting on ester bonds > 3.1.1  Carboxylic-ester hydrolases > 3.1.1.5  lysophospholipase
  Membrane trafficking > Exocytosis > Calcium ion-dependent exocytosis > Phospholipases

## Genes in model organisms
  Homo sapiens (human): PLB1
  Mus musculus (house mouse): Plb1
  Rattus norvegicus (rat): Plb1
  Danio rerio (zebrafish): si:dkey-177p2.18, plb1

## Cross-references
  GO: 0004623 0004622

## References
  Takemori H et al. Identification of functional domains of rat intestinal phospholipase B/lipase. Its cDNA cloning, expression, and tissue distribution. J Biol Chem 273:2222-31 (1998) PMID:9442065
  Harrison EH. Mechanisms of digestion and absorption of dietary vitamin A. Annu Rev Nutr 25:87-103 (2005) doi:10.1146/annurev.nutr.25.050304.092614
